TTF1 (transcription termination factor, RNA polymerase I)
Signalling relations curated in SPIKE. Organism: Homo sapiens.

Member of: RNA Polymerase I:rRNATranscript:TTF-1:Sal Box Comp (complex)
Upstream: ATM regulates (effect not stated) TTF1 by phosphorylation [Matsuoka 2007, PMID 17525332]
Interacts with: SMAD1 (Y2H) [PMID 15231748]; SMAD7 (Y2H) [PMID 15231748]